EC 1.21.99.3: thyroxine 5-deiodinase (BRENDA) (part 1 of 3)
Reaction: 3,3',5'-triiodo-L-thyronine + Iodide + acceptor + H+ = L-thyroxine + reduced acceptor
Class: Oxidoreductases > Catalysing the reaction X-H + Y-H = X-Y > With unknown physiological acceptors
Synonyms: 5'-deiodinase, D3, deiodinase, deiodinase, thyroxine 5-, deiodinase-3, diiodothyronine 5'-deiodinase, Dio, Dio3, Dio3a, Dio3b, iodothyronine 5-deiodinase, iodothyronine inner ring monodeiodinase, iodothyronine monodeiodinase, ITHD, T4-5'-deiodinase, T4-5-deiodinase, thyroxine 5-deiodinase, type 3 deiodinase, type 3 iodothyronine 5-deiodinase, type 3 iodothyronine deiodinase, type III iodothyronine deiodinase, zD3
MetaCyc pathways: thyroid hormone metabolism I (via deiodination); thyroid hormone metabolism II (via conjugation and/or degradation)

Koehrle, J.; Auf'mkolk, M.; Rokos, H.; Hesch, R.D.; Cody, V. Rat liver iodothyronine monodeiodinase. Evaluation of the iodothyronine ligand-binding site (1986), J. Biol. Chem., 261, 11613-11622.
Organisms: Rattus norvegicus
Natural substrates and products: L-thyroxine + AH2 -> 3,3',5'-triiodo-L-thyronine + iodide + A + H+; L-hormone analogues are preferentially deiodinated via the T4-5'-deiodination pathway, whereas D-analogues produce products via the T4-5-deiodination pathway
Inhibitors (-): 3',5'-diiodothyronine (comparison with 5'-deiodinase EC 1.97.1.10); 3,3',5'-triiodothyronine (comparison with 5'-deiodinase EC 1.97.1.10); 3,5,3'-triiodo-5'-nitrothyronine (comparison with 5'-deiodinase EC 1.97.1.10); 3,5,5'-triiodo-2'-methylthyronine (comparison with 5'-deiodinase EC 1.97.1.10); 3,5-diiodo-2'-hydroxythyronine (comparison with 5'-deiodinase EC 1.97.1.10); 3,5-diiodo-3',5'-dinitrothyronine (comparison with 5'-deiodinase EC 1.97.1.10); 3,5-diiodo-3'-hydroxythyronine (comparison with 5'-deiodinase EC 1.97.1.10); 3,5-diiodo-4'-amino-3',5'-dimethylthyronine (comparison with 5'-deiodinase EC 1.97.1.10); N-acetyl-3,5,3'-triiodo-5'-nitrothyronine (comparison with 5'-deiodinase EC 1.97.1.10); N-acetyl-3,5-diiodo-3',5'-dinitrothyronine (comparison with 5'-deiodinase EC 1.97.1.10); N-acetyl-3,5-diiodo-3'-bromo-5'-nitrothyronine (comparison with 5'-deiodinase EC 1.97.1.10); Tetraiodothyroacetic acid (comparison with 5'-deiodinase EC 1.97.1.10); [4-(4-hydroxy-3,5-diiodophenoxy)phenyl]acetic acid (comparison with 5'-deiodinase EC 1.97.1.10); [4-(4-hydroxy-3,5-dinitrophenoxy)-3,5-diiodophenyl]acetic acid (comparison with 5'-deiodinase EC 1.97.1.10); [4-(4-hydroxy-3-iodo-5-nitrophenoxy)-3,5-diiodophenyl]acetic acid (comparison with 5'-deiodinase EC 1.97.1.10); [4-(4-hydroxy-3-iodo-5-nitrophenoxy)phenyl]acetic acid (comparison with 5'-deiodinase EC 1.97.1.10)
IC50: 0.0003 mM for [4-(4-hydroxy-3,5-diiodophenoxy)phenyl]acetic acid (pH 7.4, 37°C); 0.0008 mM for [4-(4-hydroxy-3-iodo-5-nitrophenoxy)-3,5-diiodophenyl]acetate (pH 7.4, 37°C); 0.001 mM for N-acetyl-3,5,3'-triiodo-5'-nitrothyronine (pH 7.4, 37°C); 0.001 mM for [4-(4-hydroxy-3,5-dinitrophenoxy)-3,5-diiodophenyl]acetic acid (pH 7.4, 37°C); 0.001 mM for [4-(4-hydroxy-3-iodo-5-nitrophenoxy)phenyl]acetic acid (pH 7.4, 37°C); 0.002 mM for Tetraiodothyroacetic acid (pH 7.4, 37°C); 0.0025 mM for 3',5'-diiodothyronine (pH 7.4, 37°C); 0.003 mM for N-acetyl-3,5-diiodo-3'-bromo-5'-nitrothyronine (pH 7.4, 37°C); 0.005 mM for 3,5,5'-triiodo-2'-methylthyronine (pH 7.4, 37°C); 0.006 mM for 3,5,3'-triiodo-5'-nitrothyronine (pH 7.4, 37°C); 0.006 mM for N-acetyl-3,5-diiodo-3',5'-dinitrothyronine (pH 7.4, 37°C); 0.01 mM for 3,5-diiodo-3',5'-dinitrothyronine (pH 7.4, 37°C); 0.014 mM for 3,5-diiodo-3'-hydroxythyronine (pH 7.4, 37°C); 0.017 mM for 3,5-diiodo-4'-amino-3',5'-dimethylthyronine (pH 7.4, 37°C)
Localisation: microsome

Auf'mkolk, M.; Koehrle, J.; Hesch, R.D.; Cody, V. Inhibition of rat liver iodothyronine deiodinase. Interaction of aurones with the iodothyronine ligand-binding site (1986), J. Biol. Chem., 261, 11623-11630.
Organisms: Rattus norvegicus
Protein: isozyme type I
Reaction and mechanism: 3,3',5'-triiodo-L-thyronine + iodide + acceptor + H+ = L-thyroxine + reduced acceptor (enzyme has both thyroxine 5-deiodinase and thyroxine 5'-deiodinase activities)
Natural substrates and products: L-thyroxine + AH2 -> 3,3',5'-triiodo-L-thyronine + iodide + A + H+ (5-deiodinase activity); L-thyroxine + AH2 -> 3,3',5-triiodo-L-thyronine + iodide + A + H+ (5'-deiodinase activity)
Substrates and products: 3,3',5'-triiodo-L-thyronine + AH2 -> 3,3'-diiodo-L-thyronine + iodide + A + H+ (preferred substrate); 3,3',5'-triiodo-L-thyronine + AH2 -> 3,3'-diiodo-L-thyronine + iodide + A + H+ (type I isozyme); 3,3',5-triiodo-L-thyronine + AH2 -> 3,3'-diiodo-L-thyronine + iodide + A + H+; L-thyroxine + AH2 -> 3,3',5'-triiodo-L-thyronine + iodide + A + H+; L-thyroxine + AH2 -> 3,3',5'-triiodo-L-thyronine + iodide + A + H+ (type I isozyme); L-thyroxine + AH2 -> 3,3',5'-triiodo-L-thyronine + iodide + A + H+ (i.e. 3,3',5,5'-tetraiodo-L-thyronine); L-thyroxine + AH2 -> 3,3',5-triiodo-L-thyronine + iodide + A + H+ (preferred substrate); L-thyroxine + AH2 -> 3,3',5-triiodo-L-thyronine + iodide + A + H+ (isozyme type I)
Cofactors: dithioerythritol (i.e. DTE); dithioerythritol (cofactor, influences the kinetic parameters)
Inhibitors (-): (2E)-2-(3,4-dihydroxybenzylidene)-4,6-dihydroxy-1-benzofuran-3(2H)-one (aurone derivative isolated from plant extract. Comparison with inhibition of 5'-deiodinase EC 1.97.1.10); (2E)-2-(3,4-dihydroxybenzylidene)-6-hydroxy-1-benzofuran-3(2H)-one (aurone derivative isolated from plant extract. Comparison with inhibition of 5'-deiodinase EC 1.97.1.10); (2E)-4,6-dihydroxy-2-(4-hydroxy-3-iodobenzylidene)-1-benzofuran-3(2H)-one (aurone derivative isolated from plant extract. Comparison with inhibition of 5'-deiodinase EC 1.97.1.10); (2E)-4,6-dihydroxy-2-(4-hydroxybenzylidene)-1-benzofuran-3(2H)-one (aurone derivative isolated from plant extract. Comparison with inhibition of 5'-deiodinase EC 1.97.1.10); (4-[(E)-(4,6-dihydroxy-3-oxo-1-benzofuran-2(3H)-ylidene)methyl]phenoxy)acetic acid (aurone derivative isolated from plant extract. Comparison with inhibition of 5'-deiodinase EC 1.97.1.10); 2-(3,4-dihydroxybenzyl)-4,6-dihydroxy-1-benzofuran-3(2H)-one (aurone derivative isolated from plant extract. Comparison with inhibition of 5'-deiodinase EC 1.97.1.10); 3',4',4,6-tetrahydroxyaurone (inhibition kinetics; very potent naturally occuring plant-derived inhibitor, conformation study); 3,3',5'-triiodo-L-thyronine (substrate inhibition); 4',4,6-trihydroxyaurone (cofactor competitive mechanism, displacement of thyroxine from the binding site of thyroxine-binding prealbumin; inhibition kinetics; very potent naturally occuring plant-derived inhibitor); ellagic acid; luteolin-7-beta-glucoside; rosmarinic acid
Ki: 0.00014 mM for 4',4,6-trihydroxyaurone (at 2-20 mM dithioerythreitol, pH 7.4, 37°C); 0.00017 mM for 4',4,6-trihydroxyaurone (at 1.8 mM dithioerythreitol, pH 7.4, 37°C)
IC50: 0.0005 mM for (2E)-4,6-dihydroxy-2-(4-hydroxy-3-iodobenzylidene)-1-benzofuran-3(2H)-one (pH 7.4, 37°C); 0.001 mM for (2E)-2-(3,4-dihydroxybenzylidene)-4,6-dihydroxy-1-benzofuran-3(2H)-one (pH 7.4, 37°C); 0.001 mM for (2E)-4,6-dihydroxy-2-(4-hydroxybenzylidene)-1-benzofuran-3(2H)-one (pH 7.4, 37°C); 0.005 mM for (4-[(E)-(4,6-dihydroxy-3-oxo-1-benzofuran-2(3H)-ylidene)methyl]phenoxy)acetic acid (pH 7.4, 37°C)
Localisation: microsome; microsome (5'-deiodinase and 5-deiodinase activity)
Source tissue: liver
pH optimum: 7.4 (assay at)
Temperature optimum: 37 °C (assay at)
Names used: iodothyronine monodeiodinase; ITHD

Santini, F.; Chopra, I.J.; Hurd, R.E.; Solomon, D.H.; Chua Teco, G.N. A study of the characteristics of the rat placental iodothyronine 5'-monodeiodinase: evidence that it is distinct from the rat hepatic iodothyronine 5'-monoiodinase (1992), Endocrinology, 130, 2325-2332.
Organisms: Rattus norvegicus
Protein: comparison with hepatic 5'-deiodinase EC 1.97.1.10
Inhibitors (-): aurothioglucose (noncompetitive); bromoacetyl-triiodothyronine
IC50: 0.43 mM for aurothioglucose (pH 7.4, 37°C)
Localisation: microsome
Source tissue: no enzymic activity in testes and spleen; placenta
Post-translational modification: enzyme is not a selenoprotein
Subunits: x * 31000, SDS-PAGE
Molecular weight: 31000 Da (x * 31000, SDS-PAGE)
Renaturation: delipidation of microsomes during purification results in loss of enzyme activity. Full recovering of activity is achieved by recombining phospholipids and protein, partial recovery may be achieved by addition of exogenous phospholipids to protein

Auf dem Brinke, D.; Kohrle, J.; Kodding, R.; Hesch, R.D. Subcellular localization of thyroxine-5-deiodinase in rat liver (1980), J. Endocrinol. Invest., 3, 73-76.
Organisms: Rattus norvegicus
Reaction and mechanism: 3,3',5'-triiodo-L-thyronine + iodide + acceptor + H+ = L-thyroxine + reduced acceptor (enzyme has both thyroxine 5-deiodinase and thyroxine 5'-deiodinase activities)
Natural substrates and products: L-thyroxine + AH2 -> 3,3',5'-triiodo-L-thyronine + iodide + A + H+ (5-deiodinase activity; product: from microsomal enzyme complex, 3,3',5'-triiodo-L-thyronine is regulatory active); L-thyroxine + AH2 -> 3,3',5-triiodo-L-thyronine + iodide + A + H+ (5'-deiodinase activity; product: from microsomal enzyme complex, 3,3',5-triiodo-L-thyronine is thyromimetically active)
Substrates and products: L-thyroxine + AH2 -> 3,3',5'-triiodo-L-thyronine + iodide + A + H+ (5-deiodinase activity); L-thyroxine + AH2 -> 3,3',5-triiodo-L-thyronine + iodide + A + H+ (5'-deiodinase activity)
Localisation: microsome (3,3',5,5'-tetraiodo-L-thyronine-5'-deiodinase and 3,3',5,5'-tetraiodo-L-thyronine-5-deiodinase are solely localized in liver microsomes)
Source tissue: liver
Names used: T4-5'-deiodinase; T4-5-deiodinase

Fekkes, D.; Hennemann, G.; Visser, T.J. Properties of detergent-dispersed iodothyronine 5- and 5'-deiodinase activities from rat liver (1983), Biochim. Biophys. Acta, 742, 324-333.
Organisms: Rattus norvegicus
Reaction and mechanism: 3,3',5'-triiodo-L-thyronine + iodide + acceptor + H+ = L-thyroxine + reduced acceptor (enzyme has both thyroxine 5-deiodinase and thyroxine 5'-deiodinase activities)
Substrates and products: L-thyroxine + AH2 -> 3,3',5'-triiodo-L-thyronine + iodide + A + H+ (5-deiodinase activity); L-thyroxine + AH2 -> 3,3',5-triiodo-L-thyronine + iodide + A + H+ (5'-deiodinase activity)
Inhibitors (-): Phospholipids (possible regulatory role)
Localisation: microsome
Source tissue: liver
pI: 6.4; 9.5 (in presence of ammonium sulfate)
Purification: partial, 3fold

Galton, V.A.; Hiebert, A. Hepatic iodothyronine 5-deiodinase activity in Rana catesbeiana tadpoles at different stages of the life cycle (1987), Endocrinology, 121, 42-47.
Organisms: Lithobates catesbeianus
Protein: isozyme type III; tadpole
Natural substrates and products: 3,3',5-triiodo-L-thyronine + AH2 -> 3,3'-diiodo-L-thyronine + iodide + A + H+ (product: i.e. 3,3'-diiodo-L-thyronine); L-thyroxine + AH2 -> 3,3',5'-triiodo-L-thyronine + iodide + A + H+ (5-deiodinase activity); L-thyroxine + AH2 -> 3,3',5'-triiodo-L-thyronine + iodide + A + H+ (in pre- and prometamorphic tadpoles, undetectable during metamorphic climax); L-thyroxine + AH2 -> 3,3',5-triiodo-L-thyronine + iodide + A + H+ (5'-deiodinase activity); L-thyroxine + AH2 -> 3,3',5-triiodo-L-thyronine + iodide + A + H+ (in vivo after entering metamorphic climax, low 5'-deiodinase activity); enzyme activity is developmentally regulated, overview
Substrates and products: 3,3',5'-triiodo-L-thyronine + AH2 -> 3,3'-diiodo-L-thyronine + iodide + A + H+; 3,3',5-triiodo-L-thyronine + AH2 -> 3,3'-diiodo-L-thyronine + iodide + A + H+ (best substrate); 3,3',5-triiodo-L-thyronine + AH2 -> 3,3'-diiodo-L-thyronine + iodide + A + H+ (isozyme type III); L-thyroxine + AH2 -> 3,3',5-triiodo-L-thyronine + iodide + A + H+ (low activity)
Inhibitors (-): 3,3',5'-triiodo-L-thyronine (75% inhibition at 0.01 mM; substrate inhibition); 3,3',5,5'-tetraiodo-L-thyronine (95% substrate inhibition at 0.001 mM); 3,3',5-triiodo-L-thyronine (substrate inhibition, completely at 0.001 mM); 3,3'-diiodo-L-thyronine (product inhibition, 82% at 0.001 mM); 3,5-diiodo-L-thyronine (75% inhibition of 3,3'-diiodo-L-thyronine formation at 0.001 mM); sodium iodate (95% inhibition at 1 mM)
KM: 0.0000036 mM for 3,3',5-triiodo-L-thyronine (pH 7.0)
Localisation: microsome
Source tissue: liver (tadpole); 5'-deiodinase and 5-deiodinase activity are developmentally regulated
pH optimum: 7 (assay at)

Darras, V.M.; Berghman, L.R.; Vanderpooten, A.; Kuhn, E.R. Growth hormone acutely decreases type III iodothyronine deiodinase in chicken liver (1992), FEBS Lett., 310, 5-8.
Organisms: Gallus gallus
Protein: type III enzyme
Activators (+): growth hormone increases plasma T3 and decreases plasma T4 levels in 8-day old chicken embryos, in newly hatched chicks and in adult chickens within 2 h after injection. Growth hormone has no effect at all on the amount of hepatic type I enzyme catalyzing T4 deiodination to T3 but acutely decreases the amount of type III enzyme catalyzing T3 deiodination
Source tissue: liver

Tanaka, K.; Shimatsu, A.; Imura, H. Iodothyronine 5-deiodinase in rat posterior pituitary (1992), Biochem. Biophys. Res. Commun., 188, 272-277.
Organisms: Rattus norvegicus
Protein: Wistar rats; isozyme type III; isozyme type II; isozyme type I
Natural substrates and products: L-thyroxine + AH2 -> 3,3',5'-triiodo-L-thyronine + iodide + A + H+ (5-deiodinase activity; product: hormonally inactive)
Substrates and products: 3,3',5-triiodo-L-thyronine + AH2 -> 3,3'-diiodo-L-thyronine + iodide + A + H+ (best substrate); 3,3',5-triiodo-L-thyronine + AH2 -> 3,3'-diiodo-L-thyronine + iodide + A + H+ (isozyme type III); L-thyroxine + AH2 -> 3,3',5'-triiodo-L-thyronine + iodide + A + H+ (preferred substrate); L-thyroxine + AH2 -> 3,3',5'-triiodo-L-thyronine + iodide + A + H+ (isozyme type III); L-thyroxine + AH2 -> 3,3',5'-triiodo-L-thyronine + iodide + A + H+ (5-deiodinase activity); L-thyroxine + AH2 -> 3,3',5-triiodo-L-thyronine + iodide + A + H+ (preferred substrate); L-thyroxine + AH2 -> 3,3',5-triiodo-L-thyronine + iodide + A + H+ (5'-deiodinase activity); L-thyroxine + AH2 -> 3,3',5-triiodo-L-thyronine + iodide + A + H+ (isozyme type II); L-thyroxine + AH2 -> 3,3',5-triiodo-L-thyronine + iodide + A + H+ (isozyme type I); isozyme type III predominantly performs 5-deiodination reactions, while isozymes type I and type II perform 5'-deiodination reactions
Specific activity: 0.00000024 µmol/min/mg (3,3',5-triiodo-L-thyronine 5-deiodination activity, isozyme type III, posterior pituitary gland)
Source tissue: pituitary gland (posterior)
pH optimum: 7-7.5 (isozyme type III, 3,3',5-triiodo-L-thyronine 5-deiodinase activity)

Visser, T.J.; Schoenmakers, C.H. Characteristics of type III iodothyronine deiodinase (1992), Acta Med. Austriaca, 19 Suppl 1, 18-21.
Organisms: Gallus gallus, Homo sapiens, Platyrrhini, Rattus norvegicus, Lithobates catesbeianus
Protein: isozyme type III [Gallus gallus, Homo sapiens, Platyrrhini, Rattus norvegicus]; isozyme type III; tadpole [Lithobates catesbeianus]
Natural substrates and products: 5-deiodinase activity in brain is slightly decreased in hypo- and slightly increased in hyperthyroidism [Rattus norvegicus]; isozyme type III is a oncofetal enzyme, regulation [Gallus gallus, Homo sapiens, Rattus norvegicus, Lithobates catesbeianus, Platyrrhini]
Substrates and products: 3,3',5-triiodo-L-thyronine + AH2 -> 3,3'-diiodo-L-thyronine + iodide + A + H+ [Platyrrhini]; 3,3',5-triiodo-L-thyronine + AH2 -> 3,3'-diiodo-L-thyronine + iodide + A + H+ (best substrate) [Gallus gallus, Homo sapiens, Rattus norvegicus, Lithobates catesbeianus]; 3,3',5-triiodo-L-thyronine + AH2 -> 3,3'-diiodo-L-thyronine + iodide + A + H+ (isozyme type III) [Gallus gallus, Homo sapiens, Rattus norvegicus, Lithobates catesbeianus]; L-thyroxine + AH2 -> 3,3',5'-triiodo-L-thyronine + iodide + A + H+ (preferred substrate) [Gallus gallus, Homo sapiens, Rattus norvegicus, Lithobates catesbeianus, Platyrrhini]; L-thyroxine + AH2 -> 3,3',5'-triiodo-L-thyronine + iodide + A + H+ (isozyme type III) [Gallus gallus, Homo sapiens, Rattus norvegicus, Lithobates catesbeianus, Platyrrhini]; L-thyroxine + AH2 -> 3,3',5'-triiodo-L-thyronine + iodide + A + H+ (5-deiodinase activity) [Gallus gallus, Homo sapiens, Rattus norvegicus, Lithobates catesbeianus, Platyrrhini]; isozyme type III predominantly performs 5-deiodination reactions, while isozymes type I and type II perform 5'-deiodination reactions [Gallus gallus, Homo sapiens, Rattus norvegicus, Lithobates catesbeianus, Platyrrhini]
Cofactors: dithiothreitol (cofactor, influences the kinetic parameters) [Gallus gallus, Homo sapiens, Rattus norvegicus, Lithobates catesbeianus, Platyrrhini]; dithiothreitol (i.e. DTT) [Gallus gallus, Homo sapiens, Rattus norvegicus, Lithobates catesbeianus, Platyrrhini]; dithiothreitol (optimal at 50-100 mM) [Gallus gallus, Homo sapiens, Rattus norvegicus, Lithobates catesbeianus, Platyrrhini]
KM: 0.0000055 mM for 3,3',5-triiodo-L-thyronine [Rattus norvegicus]; 0.000037 mM for L-thyroxine [Rattus norvegicus]
Localisation: microsome [Lithobates catesbeianus]; microsome (isozyme type III) [Gallus gallus, Homo sapiens, Rattus norvegicus]
Source tissue: brain (isozyme type III) [Gallus gallus, Homo sapiens, Rattus norvegicus]; cerebral cortex (isozyme type III) [Rattus norvegicus]; colon carcinoma cell (isozyme type III) [Homo sapiens]; hepatocarcinoma cell (isozyme type III) [Platyrrhini]; intestine (fetal) [Rattus norvegicus]; intestine (isozyme type III) [Rattus norvegicus]; liver [Homo sapiens, Rattus norvegicus]; liver (embryonic) [Gallus gallus]; liver (isozyme type III) [Gallus gallus]; liver (tadpole) [Lithobates catesbeianus]; placenta (isozyme type III) [Homo sapiens, Rattus norvegicus]; skin (isozyme type III) [Rattus norvegicus]

Mori, K.; Yoshida, K.; Kayama, T.; Kaise, N.; Fukazawa, H.; Kiso, Y.; Kikuchi, K.; Aizawa, Y.; Abe, K. Thyroxine 5-deiodinase in human brain tumors (1993), J. Clin. Endocrinol. Metab., 77, 1198-1202.
Organisms: Homo sapiens
Protein: 5-deiodinase activity
Substrates and products: L-thyroxine + AH2 -> 3,3',5'-triiodo-L-thyronine + iodide + A + H+ (5-deiodinase activity)
Cofactors: dithiothreitol (absolutely required); dithiothreitol (optimal at 50-100 mM)
Inhibitors (-): aurothioglucose (3,3',5,5'-tetraiodo-L-thyronine 5-deiodinase activity); iopanoic acid (3,3',5,5'-tetraiodo-L-thyronine 5-deiodinase activity); no inhibition of 5-deiodinase activity by propylthiouracil
KM: 0.000107 mM for L-thyroxine (pH 8.0, 37°C)
Specific activity: 3,3',5,5'-tetraiodo-L-thyronine 5-deiodinase activity in brain carcinoma types
Source tissue: astrocytoma cell; brain cancer cell (5-deiodinase activity); glioblastoma cell; lymphoma cell (malignant); medulloblastoma cell; meningioma cell; oligodendroglioma cell
pH optimum: 8 (3,3',5,5'-tetraiodo-L-thyronine 5deiodinase activity)
Temperature optimum: 37 °C (3,3',5,5'-tetraiodo-L-thyronine 5-deiodinase activity)
Thermal stability: 70 °C (30 min, inactivation of 5-deiodinase)

Mori, K.; Yoshida, K.; Fukazawa, H.; Kiso, Y.; Sayama, N.; Kikuchi, K.; Aizawa, Y.; Abe, K. Thyroid hormone regulates rat placental type III iodothyronine deiodinase activity by inducing kinetic changes different from those in the same isozyme in rat brain (1995), Endocr. J., 42, 753-760.
Organisms: Rattus norvegicus
Protein: Sprague-Dawley rats; isozyme type III
Natural substrates and products: placental isozyme type III is only slightly increased in hyperthyroidism, while brain isozyme type III is strongly induced
Substrates and products: 3,3',5-triiodo-L-thyronine + AH2 -> 3,3'-diiodo-L-thyronine + iodide + A + H+ (best substrate); 3,3',5-triiodo-L-thyronine + AH2 -> 3,3'-diiodo-L-thyronine + iodide + A + H+ (isozyme type III); L-thyroxine + AH2 -> 3,3',5'-triiodo-L-thyronine + iodide + A + H+ (preferred substrate); L-thyroxine + AH2 -> 3,3',5'-triiodo-L-thyronine + iodide + A + H+ (isozyme type III); L-thyroxine + AH2 -> 3,3',5'-triiodo-L-thyronine + iodide + A + H+ (5-deiodinase activity)
Activators (+): Phospholipids (no influence on the kinetic parameters of 5-deiodinase activity of isozyme type III in placenta, but essential for activity)
Inhibitors (-): Phospholipids (no inhibition of placental isozyme type III)
KM: kinetics, isozyme type III
Specific activity: activity in hyperthyroid and control rats at different substrate concentrations
Localisation: microsome (isozyme type III); mitochondrion (isozyme type III)
Source tissue: brain (isozyme type III); cerebral cortex (isozyme type III); placenta (isozyme type III)
pH optimum: 7.5 (assay at)
Temperature optimum: 37 °C (assay at)

Hernandez, A.; Obregon, M.J. Presence of growth factors-induced type III iodothyronine 5-deiodinase in cultured rat brown adipocytes (1995), Endocrinology, 136, 4543-4550.
Organisms: Rattus norvegicus
Protein: Sprague-Dawley rats; isozyme type III
Natural substrates and products: 3,3',5-triiodo-L-thyronine + AH2 -> 3,3'-diiodo-L-thyronine + iodide + A + H+ (no detectable activity in vivo, isozyme type III)
Substrates and products: 3,3',5-triiodo-L-thyronine + AH2 -> 3,3'-diiodo-L-thyronine + iodide + A + H+
Activators (+): acidic fibroblast growth factor (50fold induction of isozyme type III 5-deiodinase activity in vitro); basic fibroblast growth factor (45fold induction of isozyme type III 5-deiodinase activity in vitro); Epidermal growth factor (25fold induction of isozyme type III 5-deiodinase activity in vitro); insulin-like growth factor I (slight induction of isozyme type III 5-deiodinase activity in vitro); platelet-derived growth factor (slight induction of isozyme type III 5-deiodinase activity in vitro); Vasopressin (slight induction of isozyme type III 5-deiodinase activity in vitro)
KM: 0.0000225 mM for 3,3',5-triiodo-L-thyronine (pH 7.5, 37°C, isozyme type III)
Specific activity: effect of growth factors on isozyme type III; 0.000042 µmol/min/mg (isozyme type III, brown adipocyte cell culture, in presence of 10% newborn calf serum, substrate 3,3',5-triiodo-L-thyronine)
Source tissue: adipocyte (cell culture); adipocyte (isozyme type III); brown adipose tissue (cell culture); brown adipose tissue (isozyme type III); cell culture (brown adipocytes)
pH optimum: 7.5 (assay at)
Temperature optimum: 37 °C (assay at)

Croteau, W.; Whittemore, S.L.; Schneider, M.J.; St Germain, D.L. Cloning and expression of a cDNA for a mammalian type III iodothyronine deiodinase (1995), J. Biol. Chem., 270, 16569-16575.
Organisms: Rattus norvegicus
Protein: Dio3 (P49897) (Dio3 (P49897): selenoprotein; Dio3 (P49897): isozyme type III)
Substrates and products: 3,3',5'-triiodo-L-thyronine + AH2 -> 3,3'-diiodo-L-thyronine + iodide + A + H+ (no activity); 3,3',5-triiodo-L-thyronine + AH2 -> 3,3'-diiodo-L-thyronine + iodide + A + H+ (best substrate; product: hormonally inactive); 3,3',5-triiodo-L-thyronine + AH2 -> 3,3'-diiodo-L-thyronine + iodide + A + H+ (isozyme type III; product: hormonally inactive); L-thyroxine + AH2 -> 3,3',5'-triiodo-L-thyronine + iodide + A + H+ (preferred substrate; product: hormonally inactive); L-thyroxine + AH2 -> 3,3',5'-triiodo-L-thyronine + iodide + A + H+ (isozyme type III; product: hormonally inactive); L-thyroxine + AH2 -> 3,3',5'-triiodo-L-thyronine + iodide + A + H+ (5-deiodinase activity; product: hormonally inactive); L-thyroxine + AH2 -> 3,3',5-triiodo-L-thyronine + iodide + A + H+ (no activity)
Inhibitors (-): aurothioglucose (no inhibition, isozyme type III); no inhibition of 5-deiodinase activity by propylthiouracil
Source tissue: skin
Cloning: screening of neonatal skin cDNA library, DNA sequence determination and analysis, isozyme type III, an in-frame TGA codon encodes a selenocysteine residue, functional translation in Xenopus laevis oocytes, catalytis properties of recombinant and native enzyme are identical

Ramauge, M.; Pallud, S.; Esfandiari, A.; Gavaret, J.; Lennon, A.; Pierre, M.; Courtin, F. Evidence that type III iodothyronine deiodinase in rat astrocyte is a selenoprotein (1996), Endocrinology, 137, 3021-3025.
Organisms: Rattus norvegicus
Protein: selenoprotein; isozyme type III
Substrates and products: 3,3',5-triiodo-L-thyronine + AH2 -> 3,3'-diiodo-L-thyronine + iodide + A + H+ (isozyme type III); L-thyroxine + AH2 -> 3,3',5'-triiodo-L-thyronine + iodide + A + H+ (preferred substrate); L-thyroxine + AH2 -> 3,3',5'-triiodo-L-thyronine + iodide + A + H+ (isozyme type III); L-thyroxine + AH2 -> 3,3',5'-triiodo-L-thyronine + iodide + A + H+ (5-deiodinase activity)
Activators (+): 12-O-tetradecanoylphorbol-13-acetate (induction of isozyme type III from brain astrocytes); acidic fibroblast growth factor (slight increase of 3,3',5,5'-tetraiodo-L-thyronine 5-deiodinase activity by isozyme type III); acidic fibroblast growth factor (induction of isozyme type III 3,3',5-triiodo-L-thyronine 5-deiodinase activity from brain astrocytes, 6fold higher in Se-repleted than in depleted cells); actinomycin D (induction of isozyme type III from brain astrocytes); cAMP (induction of isozyme type III from brain astrocytes); retinoic acid (induction of isozyme type III from brain astrocytes); Se2+ (required, depletion reversibly reduces the activity of isozyme type III by 3-10fold in cultured brain astrocytes)
Inhibitors (-): aurothioglucose (no inhibition, isozyme type III); cycloheximide (isozyme type III, slight decrease of activity in vivo)
KM: 0.000001 mM for 3,3',5-triiodo-L-thyronine (pH 7.4, 37°C); 0.000001 mM for 3,3',5-triiodo-L-thyronine (not influenced by selenium-deficiency)
Source tissue: astrocyte (cell culture); astrocyte (isozyme type III); cell culture (astrocytes)
pH optimum: 7.4 (assay at)
Temperature optimum: 37 °C (assay at)

Sanders, J.P.; Van der Geyten, S.; Kaptein, E.; Darras, V.M.; Kuhn, E.R.; Leonard, J.L.; Visser, T.J. Cloning and characterization of type III iodothyronine deiodinase from the fish Oreochromis niloticus (1999), Endocrinology, 140, 3666-3673.
Organisms: Oreochromis niloticus
Protein: Q9I966 (isozyme type III)
Substrates and products: 3,3',5-triiodo-L-thyronine + AH2 -> 3,3'-diiodo-L-thyronine + iodide + A + H+ (best substrate); 3,3',5-triiodo-L-thyronine + AH2 -> 3,3'-diiodo-L-thyronine + iodide + A + H+ (isozyme type III); 3,3',5-triiodo-L-thyronine sulfate + AH2 -> 3,3'-diiodo-L-thyronine sulfate + iodide + A + H+ (isozyme type III); 3,3',5-triiodo-L-thyronine sulfate + AH2 -> 3,3'-diiodo-L-thyronine sulfate + iodide + A + H+ (about 14% of the activity with 3,3',5-triiodo-L-thyronine); L-thyroxine + AH2 -> 3,3',5'-triiodo-L-thyronine + iodide + A + H+ (very low activity); L-thyroxine + AH2 -> 3,3',5'-triiodo-L-thyronine + iodide + A + H+ (isozyme type III); L-thyroxine + AH2 -> 3,3',5'-triiodo-L-thyronine + iodide + A + H+ (5-deiodinase activity)
Cofactors: dithiothreitol (i.e. DTT)
Inhibitors (-): aurothioglucose (recombinant and native isozyme type III); iodoacetate (recombinant and native isozyme type III); propylthiouracil (slight inhibition of recombinant and native isozyme type III)
KM: 0.00002 mM for 3,3',5-triiodo-L-thyronine (pH 7.2, 37°C)
Localisation: microsome (isozyme type III)
Source tissue: brain (isozyme type III); gill (gene expression); gut (very low activity); gut (isozyme type III); kidney (low activity); kidney (isozyme type III); liver (low activity); liver (isozyme type III); muscle (very low activity); muscle (isozyme type III)
pH optimum: 7.2 (assay at)
Temperature optimum: 37 °C (assay at)
Cloning: DNA sequence determination and analysis, isozyme type III, an in-frame TGA codon encodes a selenocysteine residue, contains a putative Sec insertion sequence element at 3' UTR, functional expression in COS-1 cells
Purification: recombinant from COS-1 cells

Bates, J.M.; Spate, V.L.; Morris, J.S.; St.Germain, D.L.; Galton, V.A. Effects of selenium deficiency on tissue selenium content, deiodinase activity, and thyroid hormone economy in the rat during development (2000), Endocrinology, 141, 2490-2500.
Organisms: Rattus norvegicus
Post-translational modification: both type I and type II 5'-deiodinase enzymes of EC 1.97.1.10 as well as type III enzyme are selenoproteins. All tissues studied maintain more than 50% deiodinase activity during prolonged selenium-deficiency. Only when selenium levels decrease by more than 80%, deiodinase activity markedly decreases

Santini, F.; Pinchera, A.; Ceccarini, G.; Castagna, M.; Rosellini, V.; Mammoli, C.; Montanelli, L.; Zucchi, V.; Chopra, I.J.; Chiovato, L. Evidence for a role of the type III-iodothyronine deiodinase in the regulation of 3,5,3'-triiodothyronine content in the human central nervous system (2001), Eur. J. Endocrinol., 144, 577-583.
Organisms: Homo sapiens
Protein: isozyme type III
Natural substrates and products: 3,3',5-triiodo-L-thyronine + AH2 -> 3,3'-diiodo-L-thyronine + iodide + A + H+ (enzyme plays a critical role in regulating and maintaining the local 3,3',5-triiodo-L-thyronine content; product: hormonally inactive); 3,3',5-triiodo-L-thyronine + AH2 -> 3,3'-diiodo-L-thyronine + iodide + A + H+ (enzyme plays a critical role in regulating and maintaining the local 3,3',5-triiodo-L-thyronine content; product: i.e. 3,3'-diiodo-L-thyronine); L-thyroxine + AH2 -> 3,3',5'-triiodo-L-thyronine + iodide + A + H+ (5-deiodinase activity; product: hormonally inactive); L-thyroxine + AH2 -> 3,3',5'-triiodo-L-thyronine + iodide + A + H+ (5-deiodinase activity; product: enzyme plays a critical role in regulating and maintaining the local 3,3',5-triiodo-L-thyronine content); L-thyroxine + AH2 -> 3,3',5-triiodo-L-thyronine + iodide + A + H+ (isozyme type III); thyroid hormone is essential for maintaining normal neurological functions both during development and in adult life
Substrates and products: 3,3',5-triiodo-L-thyronine + AH2 -> 3,3'-diiodo-L-thyronine + iodide + A + H+ (isozyme type III; product: hormonally inactive); L-thyroxine + AH2 -> 3,3',5'-triiodo-L-thyronine + iodide + A + H+ (isozyme type III; product: hormonally inactive)
Cofactors: dithiothreitol
Inhibitors (-): 3,3',5'-triiodo-L-thyronine (no effect up to 100 nM); 3,3',5,5'-tetraiodo-L-thyronine (substrate inhibition of isozyme type III); 3,3',5-triiodo-L-thyronine (substrate inhibition of isozyme type III, complete inhibition at 25 nM); 3,5-diiodo-L-thyronine (substrate inhibition of isozyme type III); aurothioglucose (isozyme type III, 90% inhibition at 0.001 mM); iopanoic acid (90% inhibition at 0.002 mM; isozyme type III); 3,3',5-triiodo-L-thyronine sulfate has no effect on isozyme type III in hippocampus up to 100 nM
KM: 0.000011 mM for 3,3',5'-triiodo-L-thyronine (pH 7.4, 37°C)
Localisation: microsome (isozyme type III)
Source tissue: brain (isozyme type III); central nervous system (isozyme type III); hippocampus (isozyme type III); isozyme type III ativity in brain areas, overview; temporal cortex (isozyme type III)
pH optimum: 7.4 (assay at)
Temperature optimum: 37 °C (assay at)

Shintani, N.; Nohira, T.; Hikosaka, A.; Kawahara, A. Tissue-specific regulation of type III iodothyronine 5-deiodinase gene expression mediates the effects of prolactin and growth hormone in Xenopus metamorphosis (2002), Dev. Growth Differ., 44, 327-335.
Organisms: Xenopus laevis
Protein: Q90Z53 (isozyme type III; adult and tadpole; Q90Z53: isozyme type II, 5'-deiodinase activity)
Substrates and products: 3,3',5'-triiodo-L-thyronine + AH2 -> 3,3'-diiodo-L-thyronine + iodide + A + H+ (type I isozyme); 3,3',5-triiodo-L-thyronine + AH2 -> 3,3'-diiodo-L-thyronine + iodide + A + H+ (isozyme type III)
Activators (+): growth hormone (slightly upregulates the 5-deiodinase mRNA expression in the tail, but strongly downregulates it in the liver); prolactin (upregulates the 5-deiodinase mRNA expression in the tail, but downregulates it in the liver)
Inhibitors (-): 3,3',5-triiodo-L-thyronine (isozyme type III, inhibition of tail growth); growth hormone (upregulates the 5-deiodinase mRNA expression in the tail, but downregulates it in the liver); iopanoic acid (isozyme type III; tail growth inhibition); prolactin (inhibits the 3,3',5-triiodo-L-thyronine-dependent upregulation of thyroid hormone receptor beta mRNA expression in the tail; inhibits the regression of the tail fin; upregulates the 5-deiodinase mRNA expression in the tail, but downregulates it in the liver)
Source tissue: brain (isozyme type III); hepatocyte (larval, primary); intestine (no measurable expression of isozyme type III); kidney (no measurable expression of isozyme type III); larva (premetamorphic); liver (isozyme type III); tail (organ culture of tadpole tail tips); tissue culture (of tadpole tail tips)